MNXR122678: RXN-9176.c

Reaction: hemigossypolone = Hemigossypol
Not balanced or not checked.
Compounds:
- hemigossypolone (MNXM738948; metacycM:CPD-9749), C15H15O5, charge -1, SMILES CC(C)C1=C2C(=O)C(C)CC(=O)C2=C(C=O)C([O-])=C1O
- Hemigossypol (MNXM8698; chebi:5654), C15H16O4, charge 0, SMILES CC1=CC2=C(C(C)C)C(O)=C(O)C(C=O)=C2C(O)=C1

The same reaction in each source database:
- MetaCyc RXN-9176: hemigossypol => hemigossypolone
- ModelSEED rxn25420 (RXN-9176.c): Hemigossypol = hemigossypolone
